UPA2 (SGD:S000004927)
GO-CAM causal activity model. Organism: Saccharomyces cerevisiae S288C.

Annotated activities:
- UPA2 has methyltransferase activity [sequence similarity: PMID 22650761]
- UPA2 acts in methylation [curator inference: PMID 22650761]
Other statements:
- UPA2 (located in nucleus) [high throughput direct assay: PMID 14562095]